# eugenol/chavicol O-methyltransferase
KEGG ortholog K17058
Symbol: EOMT1, CVOMT1
EC: 2.1.1.146

## Reactions catalysed
- Eugenol + S-Adenosyl-L-methionine <=> Methyleugenol + S-Adenosyl-L-homocysteine (R10250)
- Chavicol + S-Adenosyl-L-methionine <=> Estragole + S-Adenosyl-L-homocysteine (R10251)

## Pathways
- Phenylpropanoid biosynthesis (map00940)
- Biosynthesis of secondary metabolites (map01110)

## Functional classification
- Enzymes > 2. Transferases > 2.1  Transferring one-carbon groups > 2.1.1  Methyltransferases > 2.1.1.146  (iso)eugenol O-methyltransferase

## Cross-references
- GO: 0050630

## References
- Koeduka T et al. Biosynthesis of t-anethole in anise: characterization of t-anol/isoeugenol synthase and an O-methyltransferase specific for a C7-C8 propenyl side chain. Plant Physiol 149:384-94 (2009) doi:10.1104/pp.108.128066
- Gang DR et al. Characterization of phenylpropene O-methyltransferases from sweet basil: facile change of substrate specificity and convergent evolution within a plant O-methyltransferase family. Plant Cell 14:505-19 (2002) doi:10.1105/tpc.010327
